E3 ubiquitin ligase: Traf3 (TNF receptor-associated factor 3)
Species: Mus musculus
Database: UbiBrowser, known E3 ligase substrates
Description: E3 family: RING

Substrates (2):
- Map3k14 (mitogen-activated protein kinase kinase kinase 14): PMID 22199232
- Tnfaip3 (tumor necrosis factor, alpha-induced protein 3): PMID 29720226
